Pathway figure: Statins and endocrine resistance in breast cancer
Paper: Statins and endocrine resistance in breast cancer. Tara Hyder, et al. Cancer Drug Resist. 2021;4(2):356-364. PMC9019265, F1
Candidate Homo sapiens genes, from OCR of the figure and alias matching: TAM, MTOR, RAB27B, RHO

Caption: Mechanisms of endocrine resistance in breast cancer. Tamoxifen resistance has been associated with increased expression of the transcription factor SREBF (A). SREBF activates the transcription of mevalonate pathway (MVP) genes, like HMGCR (B). Activation of the mevalonate pathway induces prenylation of small GTPases such as Rho, Ras, or Rab (C). Ras prenylation leads to phosphorylation of PI3K (D), which activates Akt and mTOR to phosphorylate the residue, Ser167, of the estrogen receptor (ERa), which decreases sensitivity to tamoxifen (E). This leads to continued Era-derived transcription and phosphorylation of Rb, accelerating G1/S cell cycle transition (F). Ras phosphorylation also activates MEK (G), which activates ERK1/2. The latter is associated to a senescence-associated secretory phenotype (SASP) (H). Created with Biorender.com.
